Disease: Autosomal recessive hypophosphatemic rickets
KEGG disease H02139
Category: Inherited metabolic disorder

Autosomal recessive hypophosphatemic rickets (ARHR) is a rare form of hypophosphatemic rickets that is caused by mutations in the DMP1 gene. DMP1 is highly expressed in mineralized tissues, especially in osteoblasts and osteocytes, and is a key regulatory protein that is required for the normal growth and development of bone, cartilage and dentin. Recently, ARHR associated with a mutation in the ENPP1 gene has also been reported.

Genes:
* (ARHR1) DMP1 (dentin matrix acidic phosphoprotein 1)
* (ARHR2) ENPP1 (ectonucleotide pyrophosphatase/phosphodiesterase 1)

Pathways:
* Integrin signaling (hsa04518)

Networks:
* Integrin signaling (nt06548)

Parent group:
* Hypophosphatemic rickets

Classification:
* Human diseases in ICD-11 classification > 05 Endocrine, nutritional or metabolic diseases > Metabolic disorders > Disorders of metabolite absorption or transport > 5C63  Disorders of vitamin or non-protein cofactor absorption or transport
* Pathway-based classification of diseases > Cellular processes > nt06548  Integrin signaling

Cross-references:
* ICD-11: 5C63.22
* MeSH: C562792 C567647
* OMIM: 241520 613312

References:
* Alizadeh Naderi AS and Reilly RF. Hereditary disorders of renal phosphate wasting. Nat Rev Nephrol 6:657-65 (2010) doi:10.1038/nrneph.2010.121
* Feng JQ et al. Loss of DMP1 causes rickets and osteomalacia and identifies a role for osteocytes in mineral metabolism. Nat Genet 38:1310-5 (2006) doi:10.1038/ng1905
* Levy-Litan V et al. Autosomal-recessive hypophosphatemic rickets is associated with an inactivation mutation in the ENPP1 gene. Am J Hum Genet 86:273-8 (2010) doi:10.1016/j.ajhg.2010.01.010
